Regulator: HOPS tethering complex
Type: complex
Organism: Homo sapiens
Identifier: SIGNOR-C549
Members: VPS41, VPS33A, VPS39, VPS16, VPS11, VPS18

Targets:
1. HOPS tethering complex (complex) up-regulates the activity of SNARE_complex (complex) by binding. PMID 23351085